mt-Nd6 (MGI:MGI:102495)
Organism: Mus musculus
Type: Gene Ontology causal activity model

Other statements:
- mt-Nd6 (located in mitochondrion) [high throughput direct assay: PMID 18614015]